N-Acetyl-D-glucosamine 6-phosphate (cpd00293) in ModelSEED biochemistry

formula C8H14NO9P, charge -2, mass 300.0; SMILES CC(=O)N[C@H]1C(O)O[C@H](COP(=O)([O-])[O-])[C@@H](O)[C@@H]1O; InChIKey BRGMHAYQAZFZDJ-RTRLPJTCSA-L

Synonyms: 2-acetamido-2-deoxy-6-O-phosphonato-D-glucopyranose; 2-acetamido-2-deoxy-D-glucopyranose 6-phosphate; N-acetyl-D-glucosamine-6-P; N-acetyl-glucosamine 6-phosphate; N-acetyl-glucosamine-6-P; N-acetylglucosamine-6-P; GlcNAc-6-P; N-ACETYL-D-GLUCOSAMINE-6-P

KEGG C00357; MetaCyc N-ACETYL-D-GLUCOSAMINE-6-P; ChEBI 57513; BiGG acgam6p

Formed in:
- ATP + N-Acetyl-D-glucosamine <=> ADP + H+ + N-Acetyl-D-glucosamine 6-phosphate (rxn00892, EC 2.7.1.59)
- Acetyl-CoA + D-Glucosamine phosphate <=> CoA + H+ + N-Acetyl-D-glucosamine 6-phosphate (rxn01483, EC 2.3.1.4)
- Phosphoenolpyruvate [inside] + N-Acetyl-D-glucosamine [outside] <=> Pyruvate [inside] + N-Acetyl-D-glucosamine 6-phosphate [inside] (rxn05485)
- N-Acetyl-D-glucosamine + Protein N-pros-phosphohistidine <=> N-Acetyl-D-glucosamine 6-phosphate + Protein histidine (rxn06883, EC 2.7.1.69)
- H2O + MurNAc 6-phosphate <=> D-Lactate + N-Acetyl-D-glucosamine 6-phosphate (rxn08044, EC 4.2.1.126)
- ATP + N-Acetyl-beta-D-glucosamine <=> ADP + H+ + N-Acetyl-D-glucosamine 6-phosphate (rxn15155, EC 2.7.1.59)
- N-Acetyl-beta-D-glucosamine + Protein N-pros-phosphohistidine <=> N-Acetyl-D-glucosamine 6-phosphate + Protein histidine (rxn15535, EC 2.7.1.69)
- H2O + N-Acetyl-beta-muramate 6-phosphate <=> D-Lactate + N-Acetyl-D-glucosamine 6-phosphate (rxn15745, EC 4.2.1.126)
- Phosphoenolpyruvate [inside] + N-Acetyl-beta-D-glucosamine [outside] => Pyruvate [inside] + N-Acetyl-D-glucosamine 6-phosphate [inside] (rxn23065)
- H2O + chitobiose-6-phosphate <=> N-Acetyl-D-glucosamine 6-phosphate + N-Acetyl-beta-D-glucosamine (rxn26152)
- H2O + chitobiose-6-phosphate => N-Acetyl-D-glucosamine + N-Acetyl-D-glucosamine 6-phosphate (rxn30466)
- N-Acetyl-D-glucosamine 6-phosphate [inside] <=> N-Acetyl-D-glucosamine 6-phosphate [outside] (rxn32306)
- N-acetyl-glucosamine-1-phosphate <=> N-Acetyl-D-glucosamine 6-phosphate (rxn33285, EC 5.4.2.3)
- H2O + N-monoacetylchitobiose 6'-phosphate => GLUM + N-Acetyl-D-glucosamine 6-phosphate (rxn42471, EC 3.2.1.86)
- H+ [inside] + N-Acetyl-D-glucosamine [outside] + PTSH-PHOSPHORYLATED [inside] <=> N-Acetyl-D-glucosamine 6-phosphate [inside] + Protein-Histidines [inside] (rxn43331)
- N-Acetyl-D-glucosamine [outside] + N(pros)-phospho-L-histidyl-[protein] [inside] <=> N-Acetyl-D-glucosamine 6-phosphate [inside] + L-histidyl-[protein] [inside] (rxn52773)
Consumed in:
- H2O + N-Acetyl-D-glucosamine 6-phosphate <=> Acetate + D-Glucosamine phosphate (rxn01484, EC 3.5.1.25)
- N-Acetyl-D-glucosamine 6-phosphate <=> N-Acetyl-D-glucosamine1-phosphate (rxn01505, EC 5.4.2.3)
- N-Acetyl-D-glucosamine 6-phosphate <=> N-Acetylmannosamine 6-phosphate (rxn01506, EC 5.1.3.9)
- N-Acetyl-D-glucosamine 6-phosphate <=> N-Acetyl-alpha-D-glucosamine 1-phosphate (rxn33502, EC 5.4.2.3)
- N-Acetyl-D-glucosamine 6-phosphate + [Pyruvate kinase] phosphate <=> Myosin light chain + N-ACETYL-D-GLUCOSAMINE-16-BIS-P (rxn40609)
- N-Acetyl-D-glucosamine 6-phosphate <=> N-acetyl-D-mannosamine 6-phosphate (rxn49671)